Organism: Halalkalibacterium halodurans (strain ATCC BAA-125 / DSM 18197 / FERM 7344 / JCM 9153 / C-125) (Bacillus halodurans)

Sub-pathway: L-histidine from 5-phospho-alpha-D-ribose 1-diphosphate
Step 1 of 9: ATP phosphoribosyltransferase, gene hisG (BH3583), UniProt Q9K6Z1, EC 2.4.2.17
  1-(5-phospho-beta-D-ribosyl)-ATP + diphosphate = 5-phospho-alpha-D-ribose 1-diphosphate + ATP [RHEA:18473]
  Location: Cytoplasm
Step 1 of 9: ATP phosphoribosyltransferase regulatory subunit, gene hisZ (BH3584), UniProt Q9K6Z0
  Location: Cytoplasm
  Function: Required for the first step of histidine biosynthesis. May allow the feedback regulation of ATP phosphoribosyltransferase activity by histidine.
  Evidence for the pathway: by sequence model
Step 2 of 9: Histidine biosynthesis bifunctional protein HisIE, gene hisI (BH3577), UniProt Q9K6Z7, EC 3.5.4.19, 3.6.1.31
  1-(5-phospho-beta-D-ribosyl)-ATP + H2O = 1-(5-phospho-beta-D-ribosyl)-5'-AMP + diphosphate + H(+) [RHEA:22828]
  1-(5-phospho-beta-D-ribosyl)-5'-AMP + H2O = 1-(5-phospho-beta-D-ribosyl)-5-[(5-phospho-beta-D-ribosylamino)methylideneamino]imidazole-4-carboxamide [RHEA:20049]
  Location: Cytoplasm
Step 3 of 9: Histidine biosynthesis bifunctional protein HisIE, gene hisI (BH3577), UniProt Q9K6Z7, EC 3.5.4.19, 3.6.1.31
  1-(5-phospho-beta-D-ribosyl)-ATP + H2O = 1-(5-phospho-beta-D-ribosyl)-5'-AMP + diphosphate + H(+) [RHEA:22828]
  1-(5-phospho-beta-D-ribosyl)-5'-AMP + H2O = 1-(5-phospho-beta-D-ribosyl)-5-[(5-phospho-beta-D-ribosylamino)methylideneamino]imidazole-4-carboxamide [RHEA:20049]
  Location: Cytoplasm
Step 4 of 9: 1-(5-phosphoribosyl)-5-[(5-phosphoribosylamino)methylideneamino] imidazole-4-carboxamide isomerase, gene hisA (BH3579), UniProt Q9K6Z5, EC 5.3.1.16
  1-(5-phospho-beta-D-ribosyl)-5-[(5-phospho-beta-D-ribosylamino)methylideneamino]imidazole-4-carboxamide = 5-[(5-phospho-1-deoxy-D-ribulos-1-ylimino)methylamino]-1-(5-phospho-beta-D-ribosyl)imidazole-4-carboxamide [RHEA:15469]
  Location: Cytoplasm
Step 5 of 9: Imidazole glycerol phosphate synthase subunit HisF, gene hisF (BH3578), UniProt Q9K6Z6, EC 4.3.2.10
  5-[(5-phospho-1-deoxy-D-ribulos-1-ylimino)methylamino]-1-(5-phospho-beta-D-ribosyl)imidazole-4-carboxamide + L-glutamine = D-erythro-1-(imidazol-4-yl)glycerol 3-phosphate + 5-amino-1-(5-phospho-beta-D-ribosyl)imidazole-4-carboxamide + L-glutamate + H(+) [RHEA:24793]
  Location: Cytoplasm
Step 5 of 9: Imidazole glycerol phosphate synthase subunit HisH, gene hisH (BH3580), UniProt Q9K6Z4, EC 4.3.2.10, 3.5.1.2
  5-[(5-phospho-1-deoxy-D-ribulos-1-ylimino)methylamino]-1-(5-phospho-beta-D-ribosyl)imidazole-4-carboxamide + L-glutamine = D-erythro-1-(imidazol-4-yl)glycerol 3-phosphate + 5-amino-1-(5-phospho-beta-D-ribosyl)imidazole-4-carboxamide + L-glutamate + H(+) [RHEA:24793]
  L-glutamine + H2O = L-glutamate + NH4(+) [RHEA:15889]
  Location: Cytoplasm
  Function: IGPS catalyzes the conversion of PRFAR and glutamine to IGP, AICAR and glutamate. The HisH subunit catalyzes the hydrolysis of glutamine to glutamate and ammonia as part of the synthesis of IGP and AICAR. The resulting ammonia molecule is channeled to the active site of HisF (By similarity).
Step 6 of 9: Imidazoleglycerol-phosphate dehydratase, gene hisB (BH3581), UniProt Q9K6Z3, EC 4.2.1.19
  D-erythro-1-(imidazol-4-yl)glycerol 3-phosphate = 3-(imidazol-4-yl)-2-oxopropyl phosphate + H2O [RHEA:11040]
  Location: Cytoplasm
  Evidence for the pathway: by sequence model
Step 7 of 9: Histidinol-phosphate aminotransferase, gene hisC (BH1665), UniProt Q9KCA8, EC 2.6.1.9
  L-histidinol phosphate + 2-oxoglutarate = 3-(imidazol-4-yl)-2-oxopropyl phosphate + L-glutamate [RHEA:23744]
  Cofactors: pyridoxal 5'-phosphate
  Evidence for the pathway: by sequence model
Step 8 of 9: Histidinol-phosphatase, gene hisK (BH3206), UniProt Q9K801, EC 3.1.3.15
  L-histidinol phosphate + H2O = L-histidinol + phosphate [RHEA:14465]
Step 9 of 9: Histidinol dehydrogenase, gene hisD (BH3582), UniProt Q9K6Z2, EC 1.1.1.23
  L-histidinol + 2 NAD(+) + H2O = L-histidine + 2 NADH + 3 H(+) [RHEA:20641]
  Cofactors: Zn(2+)
  Evidence for the pathway: by sequence model

Pathway: L-histidine biosynthesis (amino-acid biosynthesis) in Halalkalibacterium halodurans (strain ATCC BAA-125 / DSM 18197 / FERM 7344 / JCM 9153 / C-125) (Bacillus halodurans).
